Organism: Homo sapiens
Source: OmniPath curated transcription factor targets

Targets, with the resources that list them (4):
- CD40 (CD40 molecule): CollecTRI, DoRothEA, GEREDB, KEGG, RegNetwork, TRED, TRRUST; PMID 11027342, 12530984
- CCL19 (C-C motif chemokine ligand 19): CollecTRI, CytReg, DoRothEA, GEREDB, KEGG, TRRUST; PMID 12820969, 15470505, 17182562, 19655301, 20953353
- PIGR (polymeric immunoglobulin receptor): CollecTRI, DoRothEA, RegNetwork, TRED, TRRUST; PMID 15265917
- CCL21 (C-C motif chemokine ligand 21): CollecTRI, CytReg, DoRothEA, KEGG, TRRUST; PMID 15470505, 20953353

Transcription factor: RELB (RELB proto-oncogene, NF-kB subunit)
